# (GlcNAc)2 (Man)8
KEGG glycan G04812

Properties:
  Mass: 1721.5
  Composition: (GlcNAc)2 (Man)8

Cross-references:
  CCSD
  GlyTouCan: G22477EB
  JCGGDB: JCGG-STR011218
